Focal adhesion sites;Plasma membrane
Organism: Homo sapiens
Source: HPA subcellular, main location

Members (11):
1. ATP2C2, BCAR1, CORO2B, CUTA, EIF2B2, HENMT1, ITGB1, MISP, RASAL2, RTN4R, TM4SF20